Kinetic measurements of one enzymatic reaction
Ictalurus punctatus: enzyme, esr2 (Q9IAK1). Source: Phylogenetic sequence analysis, recombinant expression, and tissue distribution of a channel catfish estrogen receptor beta (PMID 10753576).
  forward direction
  forward direction; inhibited by Ethynyl estradiol; rate law Inhibition; recombinant; pH 7.4, 4 °C; concentration(Estradiol-17beta) 7e-10 M, concentration(Ethynyl estradiol) 0 to 1e-06 M, Ki(Ethynyl estradiol) 1.2e-10 M
  forward direction; inhibited by Diethylstilbestrol; rate law Inhibition; recombinant; pH 7.4, 4 °C; Ki(Diethylstilbestrol) 1.4e-10 M, concentration(Diethylstilbestrol) 0 to 1e-06 M, concentration(Estradiol-17beta) 7e-10 M
  forward direction; inhibited by Estradiol-17beta; rate law Inhibition; recombinant; pH 7.4, 4 °C; Ki(Estradiol-17beta) 1.4e-10 M, concentration(Estradiol-17beta) 7e-10 M, concentration(Estradiol-17beta) 0 to 1e-06 M
  forward direction; inhibited by Estriol; rate law Inhibition; recombinant; pH 7.4, 4 °C; concentration(Estradiol-17beta) 7e-10 M, concentration(Estriol) 0 to 1e-06 M, Ki(Estriol) 1.4e-09 M
  forward direction; inhibited by Estrone; rate law Inhibition; recombinant; pH 7.4, 4 °C; concentration(Estrone) 0 to 1e-06 M, Ki(Estrone) 1.25e-08 M, concentration(Estradiol-17beta) 7e-10 M
  forward direction; inhibited by Tamoxifen; rate law Inhibition; recombinant; pH 7.4, 4 °C; concentration(Estradiol-17beta) 7e-10 M, concentration(Tamoxifen) 0 to 1e-06 M, Ki(Tamoxifen) 6.6e-08 M

Reaction: Estradiol-17beta + Estrogen receptor beta <-> Receptor-ligand complex (SABIO-RK)